Regulog: SAH_riboswitch - Moraxellaceae
Species: Moraxellaceae
Database: RegPrecise 3
Biological process: Methionine metabolism
Effector: S-adenosylhomocysteine
Regulator family: RF01057
Regulator type: RNA regulatory element
Genomes: Acinetobacter sp. ADP1 (3 genes); Acinetobacter baumannii AB0057 (3 genes)

Regulated gene orthologs, most conserved first:
- ahcY (Adenosylhomocysteinase (EC 3.3.1.1)): 2 of 2 genomes (ACIAD2282, AB57_2767)
- metF (5,10-methylenetetrahydrofolate reductase (EC 1.5.1.20)): 2 of 2 genomes (ACIAD2283, AB57_2768)
- COG1385 (Ribosomal RNA small subunit methyltransferase E): 2 of 2 genomes (ACIAD2284, AB57_2769)
